Organism: Methylorubrum populi (strain ATCC BAA-705 / NCIMB 13946 / BJ001) (Methylobacterium populi)

Member: Fructose-1,6-bisphosphatase class 1, gene fbp (Mpop_0919), UniProt B1Z939, EC 3.1.3.11
  beta-D-fructose 1,6-bisphosphate + H2O = beta-D-fructose 6-phosphate + phosphate [RHEA:11064]
  Cofactors: Mg(2+)
  Location: Cytoplasm
  Evidence for the pathway: by sequence model
Member: Phosphoenolpyruvate carboxykinase (ATP), gene pckA (Mpop_1593), UniProt B1ZG99, EC 4.1.1.49
  oxaloacetate + ATP = phosphoenolpyruvate + ADP + CO2 [RHEA:18617]
  Cofactors: Mn(2+)
  Location: Cytoplasm
  Evidence for the pathway: by sequence model

Pathway: gluconeogenesis (carbohydrate biosynthesis) in Methylorubrum populi (strain ATCC BAA-705 / NCIMB 13946 / BJ001) (Methylobacterium populi).
